EC 3.1.11.3: exodeoxyribonuclease (lambda-induced) (BRENDA) (part 2 of 2)
Reaction: exonucleolytic cleavage in the 5'- to 3'-direction to yield nucleoside 5'-phosphates

Protein in synthetic construct: studied in [Conroy 2010, Avci-Adali 2010]
Substrates and products in synthetic construct: double-stranded DNA + H2O -> single-stranded DNA + 5'-phospho-2'-deoxynucleotides (sequence-dependent rate and pausing of individual lambda exonuclease enzymes during the digestion of a DNA sequence containing 120 CGG repeats. GC-rich repetitive sequences provide a significant barrier to lambda exonuclease activity by increasing the probability of pausing in addition to reducing the average digestion rate) [Conroy 2010]; double-stranded DNA + H2O -> single-stranded DNA + 5'-phospho-2'-deoxynucleotides (lambda exonuclease selectively digests the phosphorylated undesired strand of double-stranded DNA and produces single-stranded DNA in high yield and purity) [Avci-Adali 2010]
Metals and ions in synthetic construct: Mg2+ (initiates DNA digestion) [Conroy 2010]
Application in synthetic construct: preparation of single-stranded DNA is an essential and important step in the combinatorial chemistry technique SELEX (Systematic Evolution of Ligands by EXponential enrichment) for in vitro selection of single-stranded DNA aptamers and numerous other molecular biology procedures, whereby single-stranded DNA generation by lambda exonuclease digestion is superior to other techniques. Important role for complete lambda exonuclease digestion of phosphorylated DNA strand plays the manufacturing of phosphorylated primer [Avci-Adali 2010]
Names used in synthetic construct: lambda exonuclease [Conroy 2010, Avci-Adali 2010]

Protein in Lambdavirus lambda phage 80: phage 80 [Radding 1967]
Natural substrates and products in Lambdavirus lambda phage 80: double-stranded DNA + H2O -> single-stranded DNA + 5'-phospho-2'-deoxynucleotides [Radding 1967]

References:
[Radding 1967] Radding, C.M.; Szpirer, J.; Thomas, R. The structural gene for lambda exonuclease (1967), Proc. Natl. Acad. Sci. USA, 57, 277-283.
[Conroy 2010] Conroy, R.S.; Koretsky, A.P.; Moreland, J. Lambda exonuclease digestion of CGG trinucleotide repeats (2010), Eur. Biophys. J., 39, 337-343.
[Avci-Adali 2010] Avci-Adali, M.; Paul, A.; Wilhelm, N.; Ziemer, G.; Wendel, H.P. Upgrading SELEX technology by using lambda exonuclease digestion for single-stranded DNA generation (2010), Molecules, 15, 1-11.